Pathway figure: Comparative Profiling of Aroma Volatiles and Flavonoid Biosynthesis in Crimson Seedless, Red Globe, and Shine Muscat Table Grapes Using GC-IMS and RNA-Seq
Paper: Comparative Profiling of Aroma Volatiles and Flavonoid Biosynthesis in Crimson Seedless, Red Globe, and Shine Muscat Table Grapes Using GC-IMS and RNA-Seq. Xiaoxue Kong, et al. Foods. 2026 Mar;15(5). PMC12985311, F9

Caption: The anthocyanidins biosynthesis pathway and heatmap in grapes
